tRNA uridine 5-carboxymethylaminomethyl modification complex
Organism: Escherichia coli K-12
Complex Portal accession: CPX-5361
Also called: mnmE/MnmG GTPase complex; GidA-MnmE complex
Assembly: Heterotetramer

Catalyzes the formation of a carboxymethylaminomethyl (cmnm)4 group at the 5 position of the wobble uridine (U34) of tRNAs reading 2-fold degenerated codons ending with A or G. This modification (cmnm5U34) combined with thiolation at the 2 position favors the interaction with A and G but suppresses base pairing with C and U and plays a regulatory role in gene expression.

Gene Ontology: tRNA wobble base 5-methoxycarbonylmethyl-2-thiouridinylation (GO:0002926); regulation of cytoplasmic translational fidelity (GO:0140018); GTPase activity (GO:0003924); GTP binding (GO:0005525); cytosolic tRNA wobble base thiouridylase complex (GO:0002144)

Components:
- potassium(1+) (CHEBI:29103), 2 copies
- FAD(3-) (CHEBI:57692)
- mnmG (tRNA uridine 5-carboxymethylaminomethyl modification enzyme MnmG, UniProt P0A6U3), 2 copies
- mnmE (tRNA modification GTPase MnmE, UniProt P25522), 2 copies

EC: 3.6
Evidence: biological system reconstruction evidence based on inference from background scientific knowledge used in manual assertion (ECO:0005547)
References: PMID 17062623